5-methylurapidil
Homo sapiens, Comparative Toxicogenomics Database, MeSH C057446

5-methylurapidil binds to protein:
- ADRA1A (PMID 21544540)
- ADRA1D (PMID 15493479)

5-methylurapidil results in decreased activity of protein:
- ADRA1A (PMID 16498073)

Interactions in context:
- 5-methylurapidil inhibits the reaction [[Phenylephrine results in increased activity of ADRA1A protein] which results in increased abundance of Calcium] (PMID 16498073)
- 5-methylurapidil binds to and results in increased activity of HTR1A protein (PMID 15482641)
